# PACRG
Type: protein
Organism: Homo sapiens
Identifier: Q96M98
Protein name: Parkin coregulated gene protein

Curated causal relations that act on it:
1. HSPA1A (Heat shock 70 kDa protein 1A) stabilizes PACRG by binding.
  Evidence (PMID 12150907; in vitro): Our in vitro data suggest that CHIP competes with Hsp70 in binding to Parkin, probably via suppression of the ATPase activity of Hsc/Hsp70 (Figure 4E).In fact, it acts as an inhibitory factor that suppresses the ubiquitination of Pael-R mediated by Parkin in vitro, and Hsp70 enhances the efficiency of folding of overexpressed Pael-R in vivo.
2. HSPA1B (Heat shock 70 kDa protein 1B) stabilizes PACRG by binding.
  Evidence (PMID 12150907; in vitro): Our in vitro data suggest that CHIP competes with Hsp70 in binding to Parkin, probably via suppression of the ATPase activity of Hsc/Hsp70 (Figure 4E).In fact, it acts as an inhibitory factor that suppresses the ubiquitination of Pael-R mediated by Parkin in vitro, and Hsp70 enhances the efficiency of folding of overexpressed Pael-R in vivo.
3. PRKN (E3 ubiquitin-protein ligase parkin) destabilizes PACRG by polyubiquitination.
  Evidence (PMID 12150907; in vitro): In this study, we found that CHIP promotes Parkin-mediated Pael-R ubiquitination and subsequent degradation. In vitro ubiquitination assays suggested that only a combination of both Parkin and its cofactor CHIP function as a ubiquitin ligase, which is able to sufficiently ubiquitinate Pael-R in vivo (Figure 6).